Silencing of fetal hemoglobin by ZNF410 (Human)
GO-CAM causal activity model. Organism: Homo sapiens.

Activities:
1. DNA-binding transcription factor activity, enabled by ZNF410 [direct assay: PMID 33859416]
   input: CHD4 [PMID 33859416]
   occurs in: chromosome (part of erythroid lineage cell) [PMID 33301730, PMID 33859416]
   part of: positive regulation of transcription by RNA polymerase II [PMID 33859416]
   directly positively regulates (+) step 2 (CHD4 ATP-dependent chromatin remodeler activity) [direct assay: PMID 33859416]

2. ATP-dependent chromatin remodeler activity, enabled by CHD4 [direct assay: PMID 28977666]
   occurs in: nucleus (part of erythroid lineage cell) [PMID 33283408]
   part of: negative regulation of gene expression [PMID 33859416]
   is causally upstream of, negative effect (-) step 4 (HBG1 oxygen carrier activity) [direct assay: PMID 33859416]; step 3 (HBG2 oxygen carrier activity) [direct assay: PMID 33859416]

3. oxygen carrier activity, enabled by HBG2 [direct assay: PMID 19065339]
   part of: oxygen transport [PMID 19065339]

4. oxygen carrier activity, enabled by HBG1 [direct assay: PMID 22096240]
   part of: oxygen transport [PMID 22096240]

Gene products: CHD4, HBG1, HBG2, ZNF410